EC 3.2.1.73: licheninase

Reaction catalysed:
- Hydrolysis of (1->4)-beta-D-glucosidic linkages in beta-D-glucans containing (1->3)- and (1->4)-bonds
Other names: 1,3-1,4-beta-D-glucan 4-glucanohydrolase; beta-glucanase; endo-beta-1,3-1,4 glucanase; lichenase; mixed linkage beta-glucanase
Comments:
- Acts on lichenin and cereal beta-D-glucans, but not on beta-D-glucans containing only 1,3- or 1,4-bonds.
Class: Hydrolases (EC 3.-.-.-) > Glycosylases (EC 3.2.-.-) > Glycosidases, i.e. enzymes hydrolyzing O- and S-glycosyl compounds (EC 3.2.1.-)
Pathways recorded on its proteins:
- Glycan metabolism; beta-D-glucan degradation (2)
- Glycan degradation; xylan degradation (1)

Swiss-Prot proteins (15 in 15 organisms):
- Acetivibrio thermocellus (Hungateiclostridium thermocellum) (Clostridium thermocellum): licB (Q84C00)
- Acetivibrio thermocellus (strain ATCC 27405 / DSM 1237 / JCM 9322 / NBRC 103400 / NCIMB 10682 / NRRL B-4536 / VPI 7372) (Clostridium thermocellum): licB (A3DBX3)
- Bacillus amyloliquefaciens (Bacillus velezensis): bglA (P07980)
- Bacillus licheniformis: bg1 (P27051)
- Bacillus subtilis (strain 168): bglS (P04957)
- Brevibacillus brevis (Bacillus brevis): bglBB (P37073)
- Fibrobacter succinogenes (strain ATCC 19169 / S85): Fisuc_2961 (P17989)
- Hordeum vulgare (Barley): P12257
- Niallia circulans (Bacillus circulans): bgc (P19254)
- Nicotiana plumbaginifolia (Leadwort-leaved tobacco) (Tex-Mex tobacco): GN1 (P07979)
- Orpinomyces sp. (strain PC-2): licA (O14412)
- Paenibacillus macerans (Bacillus macerans): P23904
- Paenibacillus polymyxa (Bacillus polymyxa): gluB (P45797)
- Rhodothermus marinus (Rhodothermus obamensis): bglA (P45798)
- Ruminococcus flavefaciens: xynD (Q53317)
